Pathway figure: Simplified illustration of the effects of IIS and TOR pathway components on physiological, developmental and behavioral traits in the pollen hoarding syndrome
Paper: Genetic Architecture of a Hormonal Response to Gene Knockdown in Honey Bees. Kate E. Ihle, et al. J Hered. 2015 Mar-Apr;106(2):155-165. PMC4323067, F4

Caption: Simplified illustration of the effects of IIS and TOR pathway components on physiological, developmental and behavioral traits in the pollen hoarding syndrome. Components of both pathways have been identified as positional candidate genes influencing different aspects of worker phenotype (traits in italics). Experimental tests have confirmed (traits in bold) or excluded (traits struck through) a direct relationship between a few of the candidate genes and the traits.
